# nuclear receptor subfamily 1 group I
KEGG ortholog K14035
Symbol: NR1IN

## Pathways
Longevity regulating pathway - worm (map04212)

## Functional classification
KEGG Orthology (KO) > Brite Hierarchies > Protein families: genetic information processing > Transcription factors
KEGG Orthology (KO) > Brite Hierarchies > Protein families: signaling and cellular processes > Nuclear receptors
Transcription factors > Eukaryotic type > Zinc finger > Cys4 thyroid hormone receptor-like
Nuclear receptors > 1. Thyroid hormone like > 1I. Vitamin D3 like receptor

## Genes in model organisms
Drosophila melanogaster (fruit fly): Hr96
Caenorhabditis elegans (nematode): daf-12

## References
Antebi A et al. daf-12 encodes a nuclear receptor that regulates the dauer diapause and developmental age in C. elegans. Genes Dev 14:1512-27 (2000) PMID:10859169
